Pathway figure: Progress of Signaling Pathways, Stress Pathways and Epigenetics in the Pathogenesis of Skeletal Fluorosis
Paper: Progress of Signaling Pathways, Stress Pathways and Epigenetics in the Pathogenesis of Skeletal Fluorosis. Lichun Qiao, et al. Int J Mol Sci. 2021 Nov;22(21):11932. PMC8584317, F4
Text mining of the figure suggests these Homo sapiens genes: SHH, BMP2, RUNX2, IHH, BAX, GLI2, GLI1, SMO
Text mining of the figure suggests these Mus musculus genes: Shh, Runx2, Ihh, Bax, Gli2, Gli1, Smo

Caption: Hedgehog signaling pathway in the pathogenesis of skeletal fluorosis. Ptch: Ptched; Smo: Smoothened; Ihh: Indian Hedgehog; Shh: Sonic Hedgehog; Gli1 and Gli2: 5-zinc finger transcription factor Glis; Bcl-2: B cell lymphoma /leukemia-2; BMP-2: bone morphogenetic protein-2; Bax: B cell lymphoma/leukemia gene associated x.
